Organism: Homo sapiens
Source: CORUM
Cell line: HEK293 cells
Purification: coimmunoprecipitation
Reference: PMID 14622581

Subunits (2):
- GRIN2B (glutamate ionotropic receptor NMDA type subunit 2B): Glutamate receptor ionotropic, NMDA 2B
- RASGRF1 (Ras protein specific guanine nucleotide releasing factor 1): Ras-specific guanine nucleotide-releasing factor 1

Complex: GRIN2B-RASGRF1 complex
NR2B, but not NR2A or NR1 subunits of the NMDAR, interacts in vivo and in vitro with RasGRF1, a Ca2+/calmodulin-dependent Ras-guanine-nucleotide-releasing factor. Specific disruption of this interaction in living neurons abrogates NMDAR-dependent ERK activation. Thus, RasGRF1 serves as NMDAR-dependent regulator of the ERK kinase pathway.
Synonyms: NR2B-RASGRF1 complex
Functions: NMDA glutamate receptor activity; ERK1 and ERK2 cascade
Drugs: Both memantine and ketamine inhibit NMDARs by occupying the NMDAR's ion channel and occluding current flow. Both drugs are open channel blockers: when the channel is closed, the drugs have little or no ability to enter an unblocked channel or to unbind after blocking the channel. Both drugs exhibit voltage dependence, entering the channel more quickly, leaving the channel more slowly, and inhibiting more effectively as a cell's membrane potential is hyperpolarized (PMID: 25462293). Ifenprodil is a non-competitive antagonist of NR2B-containing NMDA receptors (PMID: 14622581).
